MNXR100803: L-idonate transport via proton symport, reversible

Reaction: PMF [side 1] + L-idonate [side 1] = PMF [side 2] + L-idonate [side 2]
Mass and charge balanced. Transport between compartments.
Compounds:
- PMF (MNXM01; mnx:PMF), H, charge 1, SMILES [H+]
- L-idonate (MNXM1565; chebi:17796), C6H11O7, charge -1, SMILES O=C([O-])[C@H](O)[C@@H](O)[C@H](O)[C@@H](O)CO
EC numbers: 3.6.3; 3.6.3.-

The same reaction in each source database:
- BiGG IDONt2r (L-idonate transport via proton symport, reversible): H+ [cytosol] + L-Idonate [cytosol] = H+ [extracellular] + L-Idonate [extracellular]
- BiGG IDONt2rpp (L-idonate transport via proton symport, reversible (periplasm)): H+ [cytosol] + L-Idonate [cytosol] = H+ [periplasm] + L-Idonate [periplasm]
- MetaCyc TRANS-RXN-181A (L-idonate:proton symport): H+ [outside] + L-idonate [outside] <=> L-idonate [inside] + H+ [inside]
- Rhea 29571: L-idonate(in) + H(+)(in) = L-idonate(out) + H(+)(out)
- ModelSEED rxn08742 (TRANS-RXN-181A.cp; L-idonate transport via proton symport, reversible; L-iodonate:proton symport): H+ [outside] + L-Idonate [outside] = H+ [inside] + L-Idonate [inside]
- ModelSEED rxn10167 (L-idonate transport via proton symport, reversible; IDONt2r; L-iodonate:proton symport; TRANS-RXN-181A.cp): H+ [outside] + L-Idonate [outside] = H+ [inside] + L-Idonate [inside]
